Curated lipid reactions of one Homo sapiens enzyme (SwissLipids):

1. N-(hexadecanoyl)-sphing-4-enine-1-phosphate => N-(hexadecanoyl)-sphing-4-enine-1-phosphate (RHEA:45681)
2. N-(9Z-octadecenoyl)-sphing-4-enine-1-phosphate => N-(9Z-octadecenoyl)-sphing-4-enine-1-phosphate (RHEA:45689)

This is GLTPD1 (Ceramide-1-phosphate transfer protein, Q5TA50), Homo sapiens.